2-phenylacetylenesulfonamide
organism not stated, Comparative Toxicogenomics Database, MeSH C545747

2-phenylacetylenesulfonamide binds to protein:
- HSPA1A (PMID 26984758)

Interactions in context:
- HSPA1A protein results in increased susceptibility to 2-phenylacetylenesulfonamide (PMID 26984758)
- HSPA1B protein results in increased susceptibility to 2-phenylacetylenesulfonamide (PMID 26984758)
